Reaction: D-galactose + LacCer = D-Galactosyl-D-galactosyl-D-glucosyl-N-acylsphingosine + H2O
Not balanced or not checked.

The same reaction in each source database:
- ModelSEED: H2O + D-Galactosyl-D-galactosyl-D-glucosyl-N-acylsphingosine = Galactose + LacCer

Names: D-Galactosyl-D-galactosyl-D-glucosyl-N-acylsphingosine; galactohydrolase
EC numbers: 3.2.1.47 (Transferred entry: 3.2.1.22)
Source identifiers: ModelSEED rxn02492
MetaNetX MNXR134368
